# FAK1

Organism: Mus musculus
Source: iPTMnet
Note: the organism is that of the substrates

Substrates (phosphorylation sites) (1):
- Wasl (WASP like actin nucleation promoting factor): Y253 (UniProt); PMID 14676198
